Transport systems of one family in the Transporter Classification Database (β-Barrel Porins).

Outer membrane porin, Rv1698 (314aas). Rv1698 accumulates 100-fold more Cu than WT (Wolschendorf et al., 2011).
Example: Rv1698 of Mycobacterium tuberculosis (P64883) [Acid-fast Gram-positive bacteria]
Substrates: copper cation
Protein: mctB (P64883) - Copper transporter MctB - Mycobacterium tuberculosis (strain CDC 1551 / Oshkosh) - 1 TMS - Cell outer membrane
PMIDs: 9634230, 12218036, 18434314

DUF3186 protein
Example: DUF3186 protein of Actinomyces odontolyticus [Actinobacteria]
Protein: D4U1N3 - Putative uncharacterized protein - Actinomyces odontolyticus F0309 - 1 TMS

Protein: QFS21580.1

Uncharacterized protein of 296 aas
Example: UP of Desulfotomaculum acetoxidans [Firmicutes]
Protein: C8VYW2 - Putative uncharacterized protein - Desulfotomaculum acetoxidans (strain ATCC 49208 / DSM 771 / VKM B-1644) - 1 TMS

Exported protein of 291 aas
Example: Exported protein of Clostridium difficile [Firmicutes]
Protein: C9XNU3 - Putative exported protein - Clostridium difficile (strain CD196) - 1 TMS

Uncharacterized protein of 289 aas
Example: UP of Chthonomonas calidirosea [Armalimonadetes]
Protein: S0EUI6 - Uncharacterized protein - Chthonomonas calidirosea T49 - 1 TMS

Name of this entry: The Acid-fast Bacterial, Outer Membrane Porin (AFB-OMP) Family (TC 1.B.50).